A KEGG ortholog group

## Functional classification
- KEGG Orthology (KO) > Brite Hierarchies > Protein families: signaling and cellular processes > Bacterial toxins
- Bacterial toxins > Type II toxins: Membrane damaging toxins > Pore-forming toxins, Other

This ortholog is streptolysin S associated protein.
KEGG ortholog K11046
Symbol: sagA

## References
- Salim KY et al. Role for sagA and siaA in quorum sensing and iron regulation in Streptococcus pyogenes. Infect Immun 75:5011-7 (2007) doi:10.1128/IAI.01824-06
